Pyridoxine 5'-phosphate biosynthesis in Trichlorobacter lovleyi (strain ATCC BAA-1151 / DSM 17278 / SZ) (Geobacter lovleyi)

Class: Cofactor biosynthesis

Sub-pathway: pyridoxine 5'-phosphate from D-erythrose 4-phosphate
Step 4 of 5: 4-hydroxythreonine-4-phosphate dehydrogenase, gene pdxA (Glov_3452), UniProt B3E252, EC 1.1.1.262
  4-(phosphooxy)-L-threonine + NAD(+) = 3-amino-2-oxopropyl phosphate + CO2 + NADH [RHEA:32275]
  Cofactors: Zn(2+), Mg(2+), Co(2+)
  Location: Cytoplasm
  Function: Catalyzes the NAD(P)-dependent oxidation of 4-(phosphooxy)-L-threonine (HTP) into 2-amino-3-oxo-4-(phosphooxy)butyric acid which spontaneously decarboxylates to form 3-amino-2-oxopropyl phosphate (AHAP).
  Evidence for the pathway: by sequence model
Step 5 of 5: Pyridoxine 5'-phosphate synthase, gene pdxJ (Glov_2526), UniProt B3E693, EC 2.6.99.2
  3-amino-2-oxopropyl phosphate + 1-deoxy-D-xylulose 5-phosphate = pyridoxine 5'-phosphate + phosphate + 2 H2O + H(+) [RHEA:15265]
  Location: Cytoplasm
  Evidence for the pathway: by sequence model
